Reaction: 1,6-Dihydroxypyrene <=> Pyrene-1,6-dione
KEGG reaction R09173

## Equation
1,6-Dihydroxypyrene <=> Pyrene-1,6-dione

## Compounds
- Pyrene-1,6-dione (C18257, C16H8O2)
- 1,6-Dihydroxypyrene (C18263, C16H10O2)

## Substrate-product pairs
- Pyrene-1,6-dione / 1,6-Dihydroxypyrene (RC01717)

## Pathways
- Polycyclic aromatic hydrocarbon degradation (map00624)
- Microbial metabolism in diverse environments (map01120)

## Comment
- non-enzymatic
